Dianteisopentadecanoylphosphatidylserine (cpd15693) in ModelSEED biochemistry

formula C36H68NO10P, charge -2, mass 705.0

Formed in:
- L-Serine + CDP-1,2-dianteisopentadecanoylglycerol <=> CMP + 2 H+ + Dianteisopentadecanoylphosphatidylserine (rxn10230, EC 2.7.8.8)
Consumed in:
- 2 H+ + Dianteisopentadecanoylphosphatidylserine <=> CO2 + Dianteisopentadecanoylphosphatidylethanolamine (rxn10236, EC 4.1.1.65)